Pathway figure: Transcriptome Analysis of the Molecular Patterns of Pear Plants Infected by Two Colletotrichum fructicola Pathogenic Strains Causing Contrasting Sets of Leaf Symptoms
Paper: Transcriptome Analysis of the Molecular Patterns of Pear Plants Infected by Two Colletotrichum fructicola Pathogenic Strains Causing Contrasting Sets of Leaf Symptoms. Min Fu, et al. Front Plant Sci. 2022;13:761133. PMC8888856, F9
Automatic matches of the figure's words to Homo sapiens gene names (unchecked): C2

Caption: Hypothetical model for P. pyrifolia in response to the infection of two pathogenetic C. fructicola strains and the crosstalk between hormone signaling and transcription factors (TFs) that are involved in leaf senescence. (A,B) Proposed models for P. pyrifolia in response to the infection of strain PAFQ32 and PAFQ31, respectively. In panel (A), (1) After infection by strain PAFQ32, pear plants sense fungal pathogen-associated molecular patterns (PAMPs) (exemplified by chitin) with host pattern recognition receptors, and produce a variety of defense responses including activation of the mitogen-activated protein kinases (MAPKs) and plant hormones signal transduction pathway, change of intracellular Ca2+ concentration, and production of reactive oxygen species (ROS); (2) The fungus further secrets multiple effectors to target host proteins and suppress pathogen-associated molecular patterns (PAMPs)-triggered immunity (PTI); (3) The plants synthesize resistance (R) proteins to recognize effector activity that triggered strong effector-triggered immune responses; (4) SA may act a pivotal role in the process of PTI or effector-triggered immunity (ETI) activation. In panel (B), (1) strain PAFQ31 grows under the cuticle within the cell wall around the epidermis and shortly form thin secondary hyphae to destruct the colonized host tissues; (2) The plants active PTI or ETI, and JA, ET, and ABA signaling pathways. (C) Effects of specific phytohormones and TFs on leaf senescence. After PAFQ31 infection, pear plants activated JA, ET, ABA, and SA signaling pathways, which may induce the upregulated expression of senescence-associated genes (SAGs) and chlorophyll catabolic genes, and finally result in defoliation of the diseased leaves. Phytohormone, protein and TFs marked in red indicated that the expression of related genes were upregulated in this study. Solid lines represent well-defined biological processes, and dotted lines represent the information reported in the studies of Arabidopsis thaliana as a reference ().
